Feist2007_EcMetabol_flux1 (BioModels MODEL3023609334): Histidine Metabolism
Organism: Escherichia coli
10 reactions and 9 genes.

1. phosphoribosylpyrophosphate synthetase (PRPPS), EC 2.7.6.1
   ATP + alpha D Ribose 5 phosphate ⇌ AMP + H + 5 Phospho alpha D ribose 1 diphosphate  (cytosol)
   Genes: prs

2. ATP phosphoribosyltransferase (ATPPRT), EC 2.4.2.17
   ATP + 5 Phospho alpha D ribose 1 diphosphate → Diphosphate + 1 5 Phosphoribosyl ATP  (cytosol)
   Genes: hisG

3. phosphoribosyl ATP pyrophosphatase (PRATPP), EC 3.6.1.31
   H2O + 1 5 Phosphoribosyl ATP → H + Diphosphate + 1 5 Phosphoribosyl AMP  (cytosol)
   Genes: hisI

4. phosphoribosyl AMP cyclohydrolase (PRAMPC), EC 3.5.4.19
   H2O + 1 5 Phosphoribosyl AMP → 1 5 Phosphoribosyl 5 5 phosphoribosylamino methylideneaminoimidazole 4 carboxamide  (cytosol)
   Genes: hisI

5. 1 5 phosphoribosyl 5 5 phosphoribosylamino methylideneamino imidazole 4 carboxamide isomerase (PRMICI), EC 5.3.1.16
   1 5 Phosphoribosyl 5 5 phosphoribosylamino methylideneaminoimidazole 4 carboxamide ⇌ 5 5 phospho 1 deoxyribulos 1 ylamino methylideneamino 1 5 phosphoribosyl imidazole 4 carboxamide  (cytosol)
   Genes: hisA

6. Imidazole glycerol 3 phosphate synthase (IG3PS), EC 2.4.2.-, 4.1.3.-, 4.3.2.
   L Glutamine + 5 5 phospho 1 deoxyribulos 1 ylamino methylideneamino 1 5 phosphoribosyl imidazole 4 carboxamide → 5 Amino 1 5 Phospho D ribosyl imidazole 4 carboxamide + D erythro 1 Imidazol 4 yl glycerol 3 phosphate + L Glutamate + H  (cytosol)
   Genes: hisH and hisF

7. imidazoleglycerol phosphate dehydratase (IGPDH), EC 4.2.1.19
   D erythro 1 Imidazol 4 yl glycerol 3 phosphate → H2O + 3 Imidazol 4 yl 2 oxopropyl phosphate  (cytosol)
   Genes: hisB

8. histidinol phosphate transaminase (HSTPT), EC 2.6.1.9
   L Glutamate + 3 Imidazol 4 yl 2 oxopropyl phosphate → 2 Oxoglutarate + L Histidinol phosphate  (cytosol)
   Genes: hisC

9. histidinol phosphatase (HISTP), EC 3.1.3.15
   H2O + L Histidinol phosphate → L Histidinol + Phosphate  (cytosol)
   Genes: hisB

10. histidinol dehydrogenase (HISTD), EC 1.1.1.23
   H2O + L Histidinol + 2 NAD+ → 3 H + L Histidine + 2 Nicotinamide adenine dinucleotide reduced  (cytosol)
   Genes: hisD

Genes: hisG, hisD, hisB, hisC, hisH, hisF, hisI, hisA, prs